Organism: Homo sapiens

Regulation collected from pathway and interaction resources:
- MAP3K12 (Mitogen-activated protein kinase kinase kinase 12) acts on [this gene product] [HPRD, PhosphoPoint, SPIKE; PMID 16169070]
- MYC (Myc proto-oncogene protein) inhibits [this gene product] [SPIKE; PMID 17093053]
- AR (Androgen receptor) regulates transcription of [this gene product] [HTRIdb; PMID 20610535]
- FOXP3 (Forkhead box protein P3) regulates transcription of [this gene product] [HTRIdb; PMID 20554955]
- RELA (Transcription factor p65) induces transcription of [this gene product] [HTRI, HTRIdb, DoRothEA confidence D; PMID 20018891]
- hsa-miR-376b-3p targets the mRNA of [this gene product] [miRTarBase; PMID 34988161]
- Binding partners, no direction known: FUNDC2 [HPRD, SPIKE; PMID 16169070]; GNAI1 [HINT, Wang; PMID 18434541]; GNAO1 [HPRD, Wang; PMID 15215290]; TSC22D1 [HPRD, SPIKE; PMID 16169070]; UTP14A [HPRD, SPIKE; PMID 16169070]

Intercellular roles and location: intracellular, plasma membrane, receptor

Target: RGS1
Identifier: Q08116
Protein name: Regulator of G protein signaling 1